# Alstonine
KEGG compound C09028

Properties:
* Formula: C21H20N2O3
* Exact mass: 348.1474
* Mol weight: 348.39

Reactions:
* Tetrahydroalstonine + [Reduced NADPH---hemoprotein reductase] + Oxygen <=> Alstonine + [Oxidized NADPH---hemoprotein reductase] + 2 H2O + 2 H+ (R12282, EC 1.14.14.-)

Pathways:
* Indole alkaloid biosynthesis (map00901)
* Biosynthesis of secondary metabolites (map01110)

Classification:
* Phytochemical compounds > Alkaloids > Alkaloids derived from tryptophan and anthranilic acid > Indole alkaloids

Cross-references:
* CAS: 642-18-2
* PubChem: 11220
* ChEBI: 2612
* KNApSAcK: C00001683
* J-GLOBAL: J39.244H
